Integration of Canonical and Noncanonical Wnt Signaling Pathways Patterns the Neuroectoderm Along the Anterior–Posterior Axis of Sea Urchin Embryos
Integration of Canonical and Noncanonical Wnt Signaling Pathways Patterns the Neuroectoderm Along the Anterior–Posterior Axis of Sea Urchin Embryos. Ryan C. Range, et al. PLoS Biol. 2013 Jan;11(1):e1001467. PMC3545869, F7

(A) The y-axis monitors the progress of spatial restriction of the ANE (blue), and the x-axis indicates the developmental timing of ANE restriction. Each image represents the position of the ANE in time and space. (Step 1) Initially, the maternal regulatory state in the absence of Wnt signaling supports ANE specification throughout the embryo. Then, nβ-catenin signaling in the posterior half of the embryo activates an unknown negative regulatory activity that blocks the accumulation of ANE factors, either by blocking their transcription directly or the activity of their ubiquitously expressed maternal activators. (Step 2) As development progresses, posterior nβ-catenin activates production of at least two Wnt ligands, Wnt1 and Wnt8, that are necessary to initiate the ANE restriction mechanism in posterior ectoderm beginning at the 60-cell stage. These secreted ligands signal through the Wnt receptor, Fzl5/8, activating the JNK pathway. The Wnt/JNK pathway progressively down-regulates expression of ANE factors during early blastula stages in all but the most anterior ectoderm. During Step 1 and possibly Step 2, Fzl1/2/7 signaling attenuates the nβ-catenin- and Fzl5/8-JNK-mediated down-regulation of ANE factors, preventing complete shutdown of ANE specification. PKC activity also antagonizes Fzl5/8-JNK-mediated ANE restriction, downstream of Fzl1/2/7 signaling. (Step 3) Expression of Wnt8, Wnt1, and/or another ligand X is activated in more anterior blastomeres. These ligands continue Fzl5/8-mediated ANE restriction until the late blastula-stage embryo activates production of the secreted Wnt antagonist, Dkk1, via Fzl5/8. Through negative feedback, Dkk1 limits Fzl5/8 activity, thereby defining the borders of the ANE. Orange arrows indicate the Wnt/β-catenin-mediated mechanism, gray arrows indicate the Wnt/JNK mediated mechanism, and red indicates Fzl1/2/7 and PKC interactions. (B) Diagram showing the state of the ANE in embryos lacking either Wnt/β-catenin, Fzl5/8 and pJNK, or Fzl1/2/7 and pPKC signaling.

Possible Homo sapiens genes, matched automatically to the figure's text: DKK1, WNT1, CTNNB1
Possible Mus musculus genes, matched automatically to the figure's text: Dkk1, Wnt1, Ctnnb1
